# hsa-miR-4677-3p

Organism: Homo sapiens
Source: DIANA-TarBase

Experimentally supported targets (31):
AMBRA1, MOB3A, ZNF75A, EP400, GLYR1, KTI12, KHSRP, GPD2, ERGIC1, SLU7, ZEB1, TERF2, LAPTM5, CHD9, CREG1, UBE4A, GMPS, ZNF292, CSNK1A1, AKIRIN1, RIOK2, UQCRC2, ZNF367, LRRC58, REEP3,
HIVEP1, SCD, LEPROTL1, NTRK2, CPEB4, DUSP22
